Relations of Homo sapiens SEPTIN8 in PhosphoSitePlus, through Pathway Commons

SEPTIN8 has its phosphorylation controlled by MAPKAPK5 [PMID 22649572].